RHEA:25593: 2-succinyl-5-enolpyruvyl-6-hydroxy-3-cyclohexene-1-carboxylic-acid synthase (part 1 of 2)

Enzyme classification: EC 2.2.1.9, 2-succinyl-5-enolpyruvyl-6-hydroxy-3-cyclohexene-1-carboxylic-acid synthase
Equation: isochorismate + 2-oxoglutarate + H(+) = 5-enolpyruvoyl-6-hydroxy-2-succinyl-cyclohex-3-ene-1-carboxylate + CO2
Left side:
- isochorismate [isochorismate(2−)]: CHEBI:29780; formula C10H8O6, charge -2; SMILES C=C(O[C@H]1C=CC=C(C(=O)[O-])[C@@H]1O)C(=O)[O-]
- 2-oxoglutarate [2-oxoglutarate(2−)]: CHEBI:16810; formula C5H4O5, charge -2; SMILES O=C([O-])CCC(=O)C(=O)[O-]
- H(+) [hydron]: CHEBI:15378; formula H, charge 1; SMILES [H+]
Right side:
- 5-enolpyruvoyl-6-hydroxy-2-succinyl-cyclohex-3-ene-1-carboxylate [(1R,2S,5S,6S)-2-(3-carboxylatopropanoyl)-5-[(1-carboxylatovinyl)oxy]-6-hydroxycyclohex-3-ene-1-carboxylate]: CHEBI:58818; formula C14H13O9, charge -3; SMILES C=C(O[C@H]1C=C[C@H](C(=O)CCC(=O)[O-])[C@@H](C(=O)[O-])[C@@H]1O)C(=O)[O-]
- CO2 [carbon dioxide]: CHEBI:16526; formula CO2, charge 0; SMILES O=C=O
Reaction SMILES (left to right): C=C(O[C@H]1C=CC=C(C(=O)[O-])[C@@H]1O)C(=O)[O-].O=C([O-])CCC(=O)C(=O)[O-].[H+]>>C=C(O[C@H]1C=C[C@H](C(=O)CCC(=O)[O-])[C@@H](C(=O)[O-])[C@@H]1O)C(=O)[O-].O=C=O
Status: approved, chemically balanced.
Gene Ontology function: GO:0070204 2-succinyl-5-enolpyruvyl-6-hydroxy-3-cyclohexene-1-carboxylic-acid synthase activity
Cross-references: EcoCyc 2.5.1.64-RXN; MetaCyc 2.5.1.64-RXN; KEGG R08165

Enzymes curated in Swiss-Prot (263 proteins, 263 organisms):
- Escherichia coli (strain K12): menD, 2-succinyl-5-enolpyruvyl-6-hydroxy-3-cyclohexene-1-carboxylate synthase (P17109; experimental; PMID:17760421)
- Acaryochloris marina (strain MBIC 11017): menD, 2-succinyl-5-enolpyruvyl-6-hydroxy-3-cyclohexene-1-carboxylate synthase (B0C1Y1; by sequence model)
- Actinobacillus pleuropneumoniae serotype 3 (strain JL03): menD, 2-succinyl-5-enolpyruvyl-6-hydroxy-3-cyclohexene-1-carboxylate synthase (B0BSH8; by sequence model)
- Actinobacillus pleuropneumoniae serotype 5b (strain L20): menD, 2-succinyl-5-enolpyruvyl-6-hydroxy-3-cyclohexene-1-carboxylate synthase (A3N348; by sequence model)
- Actinobacillus pleuropneumoniae serotype 7 (strain AP76): menD, 2-succinyl-5-enolpyruvyl-6-hydroxy-3-cyclohexene-1-carboxylate synthase (B3GZ01; by sequence model)
- Actinobacillus succinogenes (strain ATCC 55618 / DSM 22257 / CCUG 43843 / 130Z): menD, 2-succinyl-5-enolpyruvyl-6-hydroxy-3-cyclohexene-1-carboxylate synthase (A6VMF8; by sequence model)
- Aeromonas hydrophila subsp. hydrophila (strain ATCC 7966 / DSM 30187 / BCRC 13018 / CCUG 14551 / JCM 1027 / KCTC 2358 / NCIMB 9240 / NCTC 8049): menD, 2-succinyl-5-enolpyruvyl-6-hydroxy-3-cyclohexene-1-carboxylate synthase (A0KFN8; by sequence model)
- Aeromonas salmonicida (strain A449): menD, 2-succinyl-5-enolpyruvyl-6-hydroxy-3-cyclohexene-1-carboxylate synthase (A4SS26; by sequence model)
- Akkermansia muciniphila (strain ATCC BAA-835 / DSM 22959 / JCM 33894 / BCRC 81048 / CCUG 64013 / CIP 107961 / Muc): menD, 2-succinyl-5-enolpyruvyl-6-hydroxy-3-cyclohexene-1-carboxylate synthase (B2UPN5; by sequence model)
- Aliivibrio fischeri (strain ATCC 700601 / ES114) (Vibrio fischeri): menD, 2-succinyl-5-enolpyruvyl-6-hydroxy-3-cyclohexene-1-carboxylate synthase (Q5E480; by sequence model)
- Arabidopsis thaliana (Mouse-ear cress): PHYLLO, Protein PHYLLO, chloroplastic (Q15KI9)
- Arthrobacter sp. (strain FB24): menD, 2-succinyl-5-enolpyruvyl-6-hydroxy-3-cyclohexene-1-carboxylate synthase (A0JZP6; by sequence model)
- Bacillus anthracis: menD, 2-succinyl-5-enolpyruvyl-6-hydroxy-3-cyclohexene-1-carboxylate synthase (Q81K94; by sequence model)
- Bacillus cereus (strain ATCC 10987 / NRS 248): menD, 2-succinyl-5-enolpyruvyl-6-hydroxy-3-cyclohexene-1-carboxylate synthase (Q72YK6; by sequence model)
- Bacillus cereus (strain ATCC 14579 / DSM 31 / CCUG 7414 / JCM 2152 / NBRC 15305 / NCIMB 9373 / NCTC 2599 / NRRL B-3711): menD, 2-succinyl-5-enolpyruvyl-6-hydroxy-3-cyclohexene-1-carboxylate synthase (Q816H7; by sequence model)
- Bacillus cereus (strain ZK / E33L): menD, 2-succinyl-5-enolpyruvyl-6-hydroxy-3-cyclohexene-1-carboxylate synthase (Q632I2; by sequence model)
- Bacillus cytotoxicus (strain DSM 22905 / CIP 110041 / 391-98 / NVH 391-98): menD, 2-succinyl-5-enolpyruvyl-6-hydroxy-3-cyclohexene-1-carboxylate synthase (A7GU91; by sequence model)
- Bacillus licheniformis (strain ATCC 14580 / DSM 13 / JCM 2505 / CCUG 7422 / NBRC 12200 / NCIMB 9375 / NCTC 10341 / NRRL NRS-1264 / Gibson 46): menD, 2-succinyl-5-enolpyruvyl-6-hydroxy-3-cyclohexene-1-carboxylate synthase (Q65FT2; by sequence model)
- Bacillus mycoides (strain KBAB4) (Bacillus weihenstephanensis): menD, 2-succinyl-5-enolpyruvyl-6-hydroxy-3-cyclohexene-1-carboxylate synthase (A9VM77; by sequence model)
- Bacillus pumilus (strain SAFR-032): menD, 2-succinyl-5-enolpyruvyl-6-hydroxy-3-cyclohexene-1-carboxylate synthase (A8FGK9; by sequence model)
- Bacillus subtilis (strain 168): menD, 2-succinyl-5-enolpyruvyl-6-hydroxy-3-cyclohexene-1-carboxylate synthase (P23970; by sequence model)
- Bacillus thuringiensis (strain Al Hakam): menD, 2-succinyl-5-enolpyruvyl-6-hydroxy-3-cyclohexene-1-carboxylate synthase (A0RK76; by sequence model)
- Bacillus thuringiensis subsp. konkukian (strain 97-27): menD, 2-succinyl-5-enolpyruvyl-6-hydroxy-3-cyclohexene-1-carboxylate synthase (Q6HC26; by sequence model)
- Bacillus velezensis (strain DSM 23117 / BGSC 10A6 / LMG 26770 / FZB42) (Bacillus amyloliquefaciens subsp. plantarum): menD, 2-succinyl-5-enolpyruvyl-6-hydroxy-3-cyclohexene-1-carboxylate synthase (A7Z812; by sequence model)
- Bacteroides fragilis (strain ATCC 25285 / DSM 2151 / CCUG 4856 / JCM 11019 / LMG 10263 / NCTC 9343 / Onslow / VPI 2553 / EN-2): menD, 2-succinyl-5-enolpyruvyl-6-hydroxy-3-cyclohexene-1-carboxylate synthase (Q5LFS5; by sequence model)
- Bacteroides fragilis (strain YCH46): menD, 2-succinyl-5-enolpyruvyl-6-hydroxy-3-cyclohexene-1-carboxylate synthase (Q64WR0; by sequence model)
- Bacteroides thetaiotaomicron (strain ATCC 29148 / DSM 2079 / JCM 5827 / CCUG 10774 / NCTC 10582 / VPI-5482 / E50): menD, 2-succinyl-5-enolpyruvyl-6-hydroxy-3-cyclohexene-1-carboxylate synthase (Q89YN0; by sequence model)
- Bdellovibrio bacteriovorus (strain ATCC 15356 / DSM 50701 / NCIMB 9529 / HD100): menD, 2-succinyl-5-enolpyruvyl-6-hydroxy-3-cyclohexene-1-carboxylate synthase (Q6MHQ6; by sequence model)
- Chlorobaculum parvum (strain DSM 263 / NCIMB 8327) (Chlorobium vibrioforme subsp. thiosulfatophilum): menD, 2-succinyl-5-enolpyruvyl-6-hydroxy-3-cyclohexene-1-carboxylate synthase (B3QL00; by sequence model)
- Chlorobaculum tepidum (strain ATCC 49652 / DSM 12025 / NBRC 103806 / TLS) (Chlorobium tepidum): menD, 2-succinyl-5-enolpyruvyl-6-hydroxy-3-cyclohexene-1-carboxylate synthase (Q8KBE8; by sequence model)
- Chlorobium chlorochromatii (strain CaD3): menD, 2-succinyl-5-enolpyruvyl-6-hydroxy-3-cyclohexene-1-carboxylate synthase (Q3APX4; by sequence model)
- Chlorobium limicola (strain DSM 245 / NBRC 103803 / 6330): menD, 2-succinyl-5-enolpyruvyl-6-hydroxy-3-cyclohexene-1-carboxylate synthase (B3EG68; by sequence model)
- Chlorobium luteolum (strain DSM 273 / BCRC 81028 / 2530) (Pelodictyon luteolum): menD, 2-succinyl-5-enolpyruvyl-6-hydroxy-3-cyclohexene-1-carboxylate synthase (Q3B612; by sequence model)
- Chlorobium phaeobacteroides (strain BS1): menD, 2-succinyl-5-enolpyruvyl-6-hydroxy-3-cyclohexene-1-carboxylate synthase (B3EMZ5; by sequence model)
- Chlorobium phaeobacteroides (strain DSM 266 / SMG 266 / 2430): menD, 2-succinyl-5-enolpyruvyl-6-hydroxy-3-cyclohexene-1-carboxylate synthase (A1BI74; by sequence model)
- Chlorobium phaeovibrioides (strain DSM 265 / 1930) (Prosthecochloris vibrioformis (strain DSM 265)): menD, 2-succinyl-5-enolpyruvyl-6-hydroxy-3-cyclohexene-1-carboxylate synthase (A4SD60; by sequence model)
- Chloroflexus aurantiacus (strain ATCC 29366 / DSM 635 / J-10-fl): menD, 2-succinyl-5-enolpyruvyl-6-hydroxy-3-cyclohexene-1-carboxylate synthase (A9WB45; by sequence model)
- Christiangramia forsetii (strain DSM 17595 / CGMCC 1.15422 / KT0803) (Gramella forsetii): menD, 2-succinyl-5-enolpyruvyl-6-hydroxy-3-cyclohexene-1-carboxylate synthase (A0M345; by sequence model)
- Citrobacter koseri (strain ATCC BAA-895 / CDC 4225-83 / SGSC4696): menD, 2-succinyl-5-enolpyruvyl-6-hydroxy-3-cyclohexene-1-carboxylate synthase (A8ADW9; by sequence model)
- Clavibacter michiganensis subsp. michiganensis (strain NCPPB 382): menD, 2-succinyl-5-enolpyruvyl-6-hydroxy-3-cyclohexene-1-carboxylate synthase (A5CUV9; by sequence model)
- Clavibacter sepedonicus (Clavibacter michiganensis subsp. sepedonicus): menD, 2-succinyl-5-enolpyruvyl-6-hydroxy-3-cyclohexene-1-carboxylate synthase (B0RCZ5; by sequence model)
- Corynebacterium diphtheriae (strain ATCC 700971 / NCTC 13129 / Biotype gravis): menD, 2-succinyl-5-enolpyruvyl-6-hydroxy-3-cyclohexene-1-carboxylate synthase (Q6NJH8; by sequence model)
- Corynebacterium efficiens (strain DSM 44549 / YS-314 / AJ 12310 / JCM 11189 / NBRC 100395): menD, 2-succinyl-5-enolpyruvyl-6-hydroxy-3-cyclohexene-1-carboxylate synthase (Q8FSB6; by sequence model)
- Corynebacterium glutamicum (strain R): menD, 2-succinyl-5-enolpyruvyl-6-hydroxy-3-cyclohexene-1-carboxylate synthase (A4QBE1; by sequence model)
- Corynebacterium jeikeium (strain K411): menD, 2-succinyl-5-enolpyruvyl-6-hydroxy-3-cyclohexene-1-carboxylate synthase (Q4JT09; by sequence model)
- Crocosphaera subtropica (strain ATCC 51142 / BH68) (Cyanothece sp. (strain ATCC 51142)): menD, 2-succinyl-5-enolpyruvyl-6-hydroxy-3-cyclohexene-1-carboxylate synthase (B1WZR3; by sequence model)
- Cronobacter sakazakii (strain ATCC BAA-894) (Enterobacter sakazakii): menD, 2-succinyl-5-enolpyruvyl-6-hydroxy-3-cyclohexene-1-carboxylate synthase (A7MHU4; by sequence model)
- Cutibacterium acnes (strain DSM 16379 / KPA171202) (Propionibacterium acnes): menD, 2-succinyl-5-enolpyruvyl-6-hydroxy-3-cyclohexene-1-carboxylate synthase (Q6A9B0; by sequence model)
- Cytophaga hutchinsonii (strain ATCC 33406 / DSM 1761 / CIP 103989 / NBRC 15051 / NCIMB 9469 / D465): menD, 2-succinyl-5-enolpyruvyl-6-hydroxy-3-cyclohexene-1-carboxylate synthase (Q11U88; by sequence model)
- Dechloromonas aromatica (strain RCB): menD, 2-succinyl-5-enolpyruvyl-6-hydroxy-3-cyclohexene-1-carboxylate synthase (Q47DK0; by sequence model)
- Desulfitobacterium hafniense (strain DSM 10664 / DCB-2): menD, 2-succinyl-5-enolpyruvyl-6-hydroxy-3-cyclohexene-1-carboxylate synthase (B8FTY8; by sequence model)
- Desulfitobacterium hafniense (strain Y51): menD, 2-succinyl-5-enolpyruvyl-6-hydroxy-3-cyclohexene-1-carboxylate synthase (Q250I5; by sequence model)
- Desulfotalea psychrophila (strain LSv54 / DSM 12343): menD, 2-succinyl-5-enolpyruvyl-6-hydroxy-3-cyclohexene-1-carboxylate synthase (Q6ARP3; by sequence model)
- Edwardsiella ictaluri (strain 93-146): menD, 2-succinyl-5-enolpyruvyl-6-hydroxy-3-cyclohexene-1-carboxylate synthase (C5B7I2; by sequence model)
- Enterobacter sp. (strain 638): menD, 2-succinyl-5-enolpyruvyl-6-hydroxy-3-cyclohexene-1-carboxylate synthase (A4WCP9; by sequence model)
- Enterococcus faecalis (strain ATCC 700802 / V583): menD, 2-succinyl-5-enolpyruvyl-6-hydroxy-3-cyclohexene-1-carboxylate synthase (Q838J9; by sequence model)
- Escherichia coli (strain 55989 / EAEC): menD, 2-succinyl-5-enolpyruvyl-6-hydroxy-3-cyclohexene-1-carboxylate synthase (B7LAT0; by sequence model)
- Escherichia coli (strain ATCC 8739 / DSM 1576 / NBRC 3972 / NCIMB 8545 / WDCM 00012 / Crooks): menD, 2-succinyl-5-enolpyruvyl-6-hydroxy-3-cyclohexene-1-carboxylate synthase (B1IXS2; by sequence model)
- Escherichia coli (strain K12 / DH10B): menD, 2-succinyl-5-enolpyruvyl-6-hydroxy-3-cyclohexene-1-carboxylate synthase (B1X8X8; by sequence model)
- Escherichia coli (strain K12 / MC4100 / BW2952): menD, 2-succinyl-5-enolpyruvyl-6-hydroxy-3-cyclohexene-1-carboxylate synthase (C4ZUA7; by sequence model)
- Escherichia coli (strain SE11): menD, 2-succinyl-5-enolpyruvyl-6-hydroxy-3-cyclohexene-1-carboxylate synthase (B6I7K8; by sequence model)
- Escherichia coli (strain SMS-3-5 / SECEC): menD, 2-succinyl-5-enolpyruvyl-6-hydroxy-3-cyclohexene-1-carboxylate synthase (B1LLL9; by sequence model)
- Escherichia coli (strain UTI89 / UPEC): menD, 2-succinyl-5-enolpyruvyl-6-hydroxy-3-cyclohexene-1-carboxylate synthase (Q1R9E9; by sequence model)
- Escherichia coli O127:H6 (strain E2348/69 / EPEC): menD, 2-succinyl-5-enolpyruvyl-6-hydroxy-3-cyclohexene-1-carboxylate synthase (B7UFS7; by sequence model)
- Escherichia coli O139:H28 (strain E24377A / ETEC): menD, 2-succinyl-5-enolpyruvyl-6-hydroxy-3-cyclohexene-1-carboxylate synthase (A7ZP83; by sequence model)
- Escherichia coli O157:H7: menD, 2-succinyl-5-enolpyruvyl-6-hydroxy-3-cyclohexene-1-carboxylate synthase (Q8XDX8; by sequence model)
- Escherichia coli O157:H7 (strain EC4115 / EHEC): menD, 2-succinyl-5-enolpyruvyl-6-hydroxy-3-cyclohexene-1-carboxylate synthase (B5YXQ8; by sequence model)
- Escherichia coli O17:K52:H18 (strain UMN026 / ExPEC): menD, 2-succinyl-5-enolpyruvyl-6-hydroxy-3-cyclohexene-1-carboxylate synthase (B7N5N0; by sequence model)
- Escherichia coli O1:K1 / APEC: menD, 2-succinyl-5-enolpyruvyl-6-hydroxy-3-cyclohexene-1-carboxylate synthase (A1ADB6; by sequence model)
- Escherichia coli O45:K1 (strain S88 / ExPEC): menD, 2-succinyl-5-enolpyruvyl-6-hydroxy-3-cyclohexene-1-carboxylate synthase (B7MG32; by sequence model)
- Escherichia coli O6:H1 (strain CFT073 / ATCC 700928 / UPEC): menD, 2-succinyl-5-enolpyruvyl-6-hydroxy-3-cyclohexene-1-carboxylate synthase (Q8FFL1; by sequence model)
- Escherichia coli O6:K15:H31 (strain 536 / UPEC): menD, 2-succinyl-5-enolpyruvyl-6-hydroxy-3-cyclohexene-1-carboxylate synthase (Q0TFH7; by sequence model)
- Escherichia coli O7:K1 (strain IAI39 / ExPEC): menD, 2-succinyl-5-enolpyruvyl-6-hydroxy-3-cyclohexene-1-carboxylate synthase (B7NNU4; by sequence model)
- Escherichia coli O8 (strain IAI1): menD, 2-succinyl-5-enolpyruvyl-6-hydroxy-3-cyclohexene-1-carboxylate synthase (B7M5U7; by sequence model)
- Escherichia coli O81 (strain ED1a): menD, 2-succinyl-5-enolpyruvyl-6-hydroxy-3-cyclohexene-1-carboxylate synthase (B7MXE7; by sequence model)
- Escherichia coli O9:H4 (strain HS): menD, 2-succinyl-5-enolpyruvyl-6-hydroxy-3-cyclohexene-1-carboxylate synthase (A8A2D2; by sequence model)
- Escherichia fergusonii (strain ATCC 35469 / DSM 13698 / CCUG 18766 / IAM 14443 / JCM 21226 / LMG 7866 / NBRC 102419 / NCTC 12128 / CDC 0568-73): menD, 2-succinyl-5-enolpyruvyl-6-hydroxy-3-cyclohexene-1-carboxylate synthase (B7LM66; by sequence model)
- Flavobacterium johnsoniae (strain ATCC 17061 / DSM 2064 / JCM 8514 / BCRC 14874 / CCUG 350202 / NBRC 14942 / NCIMB 11054 / UW101) (Cytophaga johnsonae): menD, 2-succinyl-5-enolpyruvyl-6-hydroxy-3-cyclohexene-1-carboxylate synthase (A5FG67; by sequence model)
- Flavobacterium psychrophilum (strain ATCC 49511 / DSM 21280 / CIP 103535 / JIP02/86): menD, 2-succinyl-5-enolpyruvyl-6-hydroxy-3-cyclohexene-1-carboxylate synthase (A6H070; by sequence model)
- Geobacillus kaustophilus (strain HTA426): menD, 2-succinyl-5-enolpyruvyl-6-hydroxy-3-cyclohexene-1-carboxylate synthase (Q5KVX6; by sequence model)
- Geobacillus thermodenitrificans (strain NG80-2): menD, 2-succinyl-5-enolpyruvyl-6-hydroxy-3-cyclohexene-1-carboxylate synthase (A4IS14; by sequence model)
- Gloeothece citriformis (strain PCC 7424) (Cyanothece sp. (strain PCC 7424)): menD, 2-succinyl-5-enolpyruvyl-6-hydroxy-3-cyclohexene-1-carboxylate synthase (B7K8M6; by sequence model)
- Haemophilus ducreyi (strain 35000HP / ATCC 700724): menD, 2-succinyl-5-enolpyruvyl-6-hydroxy-3-cyclohexene-1-carboxylate synthase (Q7VKM9; by sequence model)
- Haemophilus influenzae (strain 86-028NP): menD, 2-succinyl-5-enolpyruvyl-6-hydroxy-3-cyclohexene-1-carboxylate synthase (Q4QNQ7; by sequence model)
- Haemophilus influenzae (strain ATCC 51907 / DSM 11121 / KW20 / Rd): menD, 2-succinyl-5-enolpyruvyl-6-hydroxy-3-cyclohexene-1-carboxylate synthase (P44612; by sequence model)
- Haemophilus influenzae (strain PittEE): menD, 2-succinyl-5-enolpyruvyl-6-hydroxy-3-cyclohexene-1-carboxylate synthase (A5UAK7; by sequence model)
- Haemophilus influenzae (strain PittGG): menD, 2-succinyl-5-enolpyruvyl-6-hydroxy-3-cyclohexene-1-carboxylate synthase (A5UGA0; by sequence model)
- Haloarcula marismortui (strain ATCC 43049 / DSM 3752 / JCM 8966 / VKM B-1809) (Halobacterium marismortui): menD, 2-succinyl-5-enolpyruvyl-6-hydroxy-3-cyclohexene-1-carboxylate synthase (Q5V3T2; by sequence model)
- Halobacterium salinarum (strain ATCC 29341 / DSM 671 / R1): menD, 2-succinyl-5-enolpyruvyl-6-hydroxy-3-cyclohexene-1-carboxylate synthase (B0R4U1; by sequence model)
- Halobacterium salinarum (strain ATCC 700922 / JCM 11081 / NRC-1) (Halobacterium halobium): menD, 2-succinyl-5-enolpyruvyl-6-hydroxy-3-cyclohexene-1-carboxylate synthase (Q9HQN3; by sequence model)
- Haloquadratum walsbyi (strain DSM 16790 / HBSQ001): menD, 2-succinyl-5-enolpyruvyl-6-hydroxy-3-cyclohexene-1-carboxylate synthase (Q18J11; by sequence model)
- Halorhodospira halophila (strain DSM 244 / SL1) (Ectothiorhodospira halophila (strain DSM 244 / SL1)): menD, 2-succinyl-5-enolpyruvyl-6-hydroxy-3-cyclohexene-1-carboxylate synthase (A1WW41; by sequence model)
- Halorubrum lacusprofundi (strain ATCC 49239 / DSM 5036 / JCM 8891 / ACAM 34): menD, 2-succinyl-5-enolpyruvyl-6-hydroxy-3-cyclohexene-1-carboxylate synthase (B9LNE4; by sequence model)
- Histophilus somni (strain 129Pt) (Haemophilus somnus): menD, 2-succinyl-5-enolpyruvyl-6-hydroxy-3-cyclohexene-1-carboxylate synthase (Q0I316; by sequence model)
- Histophilus somni (strain 2336) (Haemophilus somnus): menD, 2-succinyl-5-enolpyruvyl-6-hydroxy-3-cyclohexene-1-carboxylate synthase (B0UT51; by sequence model)
- Kineococcus radiotolerans (strain ATCC BAA-149 / DSM 14245 / SRS30216): menD, 2-succinyl-5-enolpyruvyl-6-hydroxy-3-cyclohexene-1-carboxylate synthase (A6W5P6; by sequence model)
- Klebsiella pneumoniae subsp. pneumoniae (strain ATCC 700721 / MGH 78578): menD, 2-succinyl-5-enolpyruvyl-6-hydroxy-3-cyclohexene-1-carboxylate synthase (A6TBV8; by sequence model)
- Klebsiella variicola (strain 342) (Klebsiella pneumoniae): menD, 2-succinyl-5-enolpyruvyl-6-hydroxy-3-cyclohexene-1-carboxylate synthase (B5XNX0; by sequence model)
- Lactococcus lactis subsp. cremoris (strain MG1363): menD, 2-succinyl-5-enolpyruvyl-6-hydroxy-3-cyclohexene-1-carboxylate synthase (A2RM73; by sequence model)
- Lactococcus lactis subsp. cremoris (strain SK11): menD, 2-succinyl-5-enolpyruvyl-6-hydroxy-3-cyclohexene-1-carboxylate synthase (Q030P1; by sequence model)
- Lactococcus lactis subsp. lactis (strain IL1403) (Streptococcus lactis): menD, 2-succinyl-5-enolpyruvyl-6-hydroxy-3-cyclohexene-1-carboxylate synthase (Q9CHK0; by sequence model)
- Leifsonia xyli subsp. xyli (strain CTCB07): menD, 2-succinyl-5-enolpyruvyl-6-hydroxy-3-cyclohexene-1-carboxylate synthase (Q6AHC2; by sequence model)
- Leuconostoc citreum (strain KM20): menD, 2-succinyl-5-enolpyruvyl-6-hydroxy-3-cyclohexene-1-carboxylate synthase (B1MZ27; by sequence model)
- Leuconostoc mesenteroides subsp. mesenteroides (strain ATCC 8293 / DSM 20343 / BCRC 11652 / CCM 1803 / JCM 6124 / NCDO 523 / NBRC 100496 / NCIMB 8023 / NCTC 12954 / NRRL B-1118 / 37Y): menD, 2-succinyl-5-enolpyruvyl-6-hydroxy-3-cyclohexene-1-carboxylate synthase (Q03Y61; by sequence model)
- Listeria innocua serovar 6a (strain ATCC BAA-680 / CLIP 11262): menD, 2-succinyl-5-enolpyruvyl-6-hydroxy-3-cyclohexene-1-carboxylate synthase (Q92AY5; by sequence model)
- Listeria monocytogenes serotype 4b (strain F2365): menD, 2-succinyl-5-enolpyruvyl-6-hydroxy-3-cyclohexene-1-carboxylate synthase (Q71YZ2; by sequence model)
- Listeria monocytogenes serovar 1/2a (strain ATCC BAA-679 / EGD-e): menD, 2-succinyl-5-enolpyruvyl-6-hydroxy-3-cyclohexene-1-carboxylate synthase (Q8Y6K9; by sequence model)
- Listeria welshimeri serovar 6b (strain ATCC 35897 / DSM 20650 / CCUG 15529 / CIP 8149 / NCTC 11857 / SLCC 5334 / V8): menD, 2-succinyl-5-enolpyruvyl-6-hydroxy-3-cyclohexene-1-carboxylate synthase (A0AJC9; by sequence model)
- Lysinibacillus sphaericus (strain C3-41): menD, 2-succinyl-5-enolpyruvyl-6-hydroxy-3-cyclohexene-1-carboxylate synthase (B1HY21; by sequence model)
- Mannheimia succiniciproducens (strain KCTC 0769BP / MBEL55E): menD, 2-succinyl-5-enolpyruvyl-6-hydroxy-3-cyclohexene-1-carboxylate synthase (Q65RK9; by sequence model)
- Microcystis aeruginosa (strain NIES-843 / IAM M-2473): menD, 2-succinyl-5-enolpyruvyl-6-hydroxy-3-cyclohexene-1-carboxylate synthase (B0JII8; by sequence model)
- Mycobacterium avium (strain 104): menD, 2-succinyl-5-enolpyruvyl-6-hydroxy-3-cyclohexene-1-carboxylate synthase (A0QLC9; by sequence model)
- Mycobacterium bovis (strain ATCC BAA-935 / AF2122/97): menD, 2-succinyl-5-enolpyruvyl-6-hydroxy-3-cyclohexene-1-carboxylate synthase (Q7U1S4; by sequence model)
- Mycobacterium bovis (strain BCG / Pasteur 1173P2): menD, 2-succinyl-5-enolpyruvyl-6-hydroxy-3-cyclohexene-1-carboxylate synthase (A1KG32; by sequence model)
- Mycobacterium bovis (strain BCG / Tokyo 172 / ATCC 35737 / TMC 1019): menD, 2-succinyl-5-enolpyruvyl-6-hydroxy-3-cyclohexene-1-carboxylate synthase (C1AKN5; by sequence model)
- Mycobacterium leprae (strain Br4923): menD, 2-succinyl-5-enolpyruvyl-6-hydroxy-3-cyclohexene-1-carboxylate synthase (B8ZSY2; by sequence model)
- Mycobacterium leprae (strain TN): menD, 2-succinyl-5-enolpyruvyl-6-hydroxy-3-cyclohexene-1-carboxylate synthase (Q9CBB0; by sequence model)
- Mycobacterium marinum (strain ATCC BAA-535 / M): menD, 2-succinyl-5-enolpyruvyl-6-hydroxy-3-cyclohexene-1-carboxylate synthase (B2HRP6; by sequence model)
- Mycobacterium sp. (strain JLS): menD, 2-succinyl-5-enolpyruvyl-6-hydroxy-3-cyclohexene-1-carboxylate synthase (A3PUH9; by sequence model)
- Mycobacterium sp. (strain KMS): menD, 2-succinyl-5-enolpyruvyl-6-hydroxy-3-cyclohexene-1-carboxylate synthase (A1UAX3; by sequence model)
- Mycobacterium sp. (strain MCS): menD, 2-succinyl-5-enolpyruvyl-6-hydroxy-3-cyclohexene-1-carboxylate synthase (Q1BE13; by sequence model)
- Mycobacterium tuberculosis (strain ATCC 25177 / H37Ra): menD, 2-succinyl-5-enolpyruvyl-6-hydroxy-3-cyclohexene-1-carboxylate synthase (A5TZT5; by sequence model)
- Mycobacterium tuberculosis (strain ATCC 25618 / H37Rv): menD, 2-succinyl-5-enolpyruvyl-6-hydroxy-3-cyclohexene-1-carboxylate synthase (P9WK11; by sequence model)
- Mycobacterium tuberculosis (strain CDC 1551 / Oshkosh): menD, 2-succinyl-5-enolpyruvyl-6-hydroxy-3-cyclohexene-1-carboxylate synthase (P9WK10; by sequence model)
- Mycobacterium tuberculosis (strain F11): menD, 2-succinyl-5-enolpyruvyl-6-hydroxy-3-cyclohexene-1-carboxylate synthase (A1QNY1; by sequence model)
- Mycobacterium ulcerans (strain Agy99): menD, 2-succinyl-5-enolpyruvyl-6-hydroxy-3-cyclohexene-1-carboxylate synthase (A0PLU9; by sequence model)
- Mycobacteroides abscessus (strain ATCC 19977 / DSM 44196 / CCUG 20993 / CIP 104536 / JCM 13569 / NCTC 13031 / TMC 1543 / L948) (Mycobacterium abscessus): menD, 2-succinyl-5-enolpyruvyl-6-hydroxy-3-cyclohexene-1-carboxylate synthase (B1MHC6; by sequence model)
- Mycolicibacterium gilvum (strain PYR-GCK) (Mycobacterium gilvum (strain PYR-GCK)): menD, 2-succinyl-5-enolpyruvyl-6-hydroxy-3-cyclohexene-1-carboxylate synthase (A4T174; by sequence model)
